Enzyme: PPP4C
Organism: Homo sapiens
Modification: dephosphorylation
Protein name: Serine/threonine-protein phosphatase 4 catalytic subunit

Substrates and sites (the sources may list a subunit or partner of the modifying enzyme):
1. ACACA: Ser80 [SIGNOR; PMID 25050742]
2. H2AX: Ser140 [DEPOD; PMID 18614045, 18758438]
3. HDAC3: Ser424 [DEPOD; PMID 15805470]
4. NDEL1: Thr219 [DEPOD, SIGNOR; PMID 18347064]
5. PLK1: Ser137 [SIGNOR; PMID 35546066]
6. RELA: Thr435 [DEPOD, SIGNOR; PMID 15073167]
7. TP53BP1: Thr1609 [SIGNOR; PMID 24703952]; Ser1618 [SIGNOR; PMID 24703952]